Isoproterenol (part 4 of 10)
Rattus norvegicus, Comparative Toxicogenomics Database, MeSH D007545

- TNF protein inhibits the reaction [Sirolimus inhibits the reaction [Isoproterenol results in increased expression of MYH7 mRNA]] (PMID 25045214)
- Phytic Acid inhibits the reaction [Isoproterenol results in increased activity of NAGLU protein] (PMID 25560919)
- CPU0213 inhibits the reaction [Isoproterenol results in increased expression of NCF1 mRNA] (PMID 18594475)
- 1-(methanesulfonamido-1-naphthyloxy)-2-(N-(4-methane sulfonamidophenethyl)-N-acetamido)ethane inhibits the reaction [Isoproterenol results in increased expression of NCF2 mRNA] (PMID 20723002)
- 1-(methanesulfonamido-1-naphthyloxy)-2-(N-(4-methane sulfonamidophenethyl)-N-acetamido)ethane inhibits the reaction [Isoproterenol results in increased expression of NCF2 protein] (PMID 20723002)
- dofetilide inhibits the reaction [Isoproterenol results in increased expression of NCF2 mRNA] (PMID 20723002)
- dofetilide inhibits the reaction [Isoproterenol results in increased expression of NCF2 protein] (PMID 20723002)
- [Isoproterenol co-treated with POSTN protein] results in decreased expression of NCSTN mRNA (PMID 30303030)
- [Isoproterenol co-treated with POSTN protein] results in decreased expression of NDUFA10L1 mRNA (PMID 30303030)
- [Isoproterenol co-treated with POSTN protein] results in decreased expression of NDUFA11 mRNA (PMID 30303030)
- [Isoproterenol co-treated with POSTN protein] results in decreased expression of NDUFB2 mRNA (PMID 30303030)
- [Isoproterenol co-treated with POSTN protein] results in decreased expression of NDUFB5 mRNA (PMID 30303030)
- [Isoproterenol co-treated with POSTN protein] results in decreased expression of NDUFB8 mRNA (PMID 30303030)
- [Isoproterenol co-treated with POSTN protein] results in decreased expression of NDUFS1 mRNA (PMID 30303030)
- [Isoproterenol co-treated with POSTN protein] results in decreased expression of NDUFS3 mRNA (PMID 30303030)
- [Isoproterenol co-treated with POSTN protein] results in decreased expression of NDUFS4 mRNA (PMID 30303030)
- [Isoproterenol co-treated with POSTN protein] results in decreased expression of NDUFS8 mRNA (PMID 30303030)
- [Isoproterenol co-treated with POSTN protein] results in decreased expression of NDUFV1 mRNA (PMID 30303030)
- [Isoproterenol co-treated with POSTN protein] results in decreased expression of NDUFV2 mRNA (PMID 30303030)
- Cyclosporine inhibits the reaction [Isoproterenol affects the localization of NFATC1 protein] (PMID 11435416)
- anethole promotes the reaction [Isoproterenol results in increased expression of NFE2L2 mRNA] (PMID 35430261)
- anethole promotes the reaction [Isoproterenol results in increased expression of NFE2L2 protein] (PMID 35430261)
- [erdosteine co-treated with Isoproterenol] results in increased expression of NFE2L2 protein (PMID 33210414)
- [Isoproterenol co-treated with POSTN protein] results in decreased expression of NFE2L2 mRNA (PMID 30303030)
- Lutein inhibits the reaction [Isoproterenol results in decreased expression of NFE2L2 protein] (PMID 34435724)
- protocatechuic acid inhibits the reaction [Isoproterenol results in decreased expression of NFE2L2 mRNA] (PMID 36593721)
- punicalagin inhibits the reaction [Isoproterenol results in decreased expression of NFE2L2 protein] (PMID 37806379)
- Rosuvastatin Calcium inhibits the reaction [Isoproterenol results in decreased expression of NFE2L2 mRNA] (PMID 32007421, 35130744)
- [Isoproterenol co-treated with POSTN protein] results in decreased expression of NFKB1 mRNA (PMID 30303030)
- [Isoproterenol co-treated with POSTN protein] results in decreased expression of NFKBIA mRNA (PMID 30303030)
- Sirolimus inhibits the reaction [Isoproterenol results in increased degradation of NFKBIA protein] (PMID 25045214)
- [Isoproterenol results in increased abundance of Cyclic AMP] which results in increased expression of NGF mRNA (PMID 2174743)
- Propranolol inhibits the reaction [Isoproterenol results in increased expression of NGF mRNA] (PMID 2174743, 2853697)
- [Isoproterenol co-treated with POSTN protein] results in decreased expression of NKIRAS2 mRNA (PMID 30303030)
- thymoquinone inhibits the reaction [Isoproterenol results in decreased expression of NOS1 protein] (PMID 35940283)
- Apigenin inhibits the reaction [Isoproterenol results in increased expression of NOS2 protein] (PMID 30152906)
- Ascorbic Acid inhibits the reaction [Isoproterenol results in increased expression of NOS2 protein] (PMID 19466570)
- caryophyllene inhibits the reaction [Isoproterenol results in increased expression of NOS2 protein] (PMID 34816538)
- [Isoproterenol results in increased expression of NOS2] which results in increased chemical synthesis of Nitric Oxide (PMID 27174236)
- N-(1-methylethyl)-1,1,2-trimethylpropylamine inhibits the reaction [Isoproterenol results in increased expression of NOS2 mRNA] (PMID 27890915)
- natakalim inhibits the reaction [Isoproterenol results in increased expression of NOS2] (PMID 27174236)
- natakalim inhibits the reaction [Isoproterenol results in increased expression of NOS2 mRNA] (PMID 27890915)
- natakalim inhibits the reaction [[Isoproterenol results in increased expression of NOS2] which results in increased chemical synthesis of Nitric Oxide] (PMID 27174236)
- pimagedine inhibits the reaction [Isoproterenol results in increased expression of NOS2 mRNA] (PMID 18594475)
- punicalagin inhibits the reaction [Isoproterenol results in increased expression of NOS2 protein] (PMID 37806379)
- Rosuvastatin Calcium inhibits the reaction [Isoproterenol results in increased expression of NOS2 mRNA] (PMID 32007421, 35130744)
- Tretinoin inhibits the reaction [Isoproterenol results in increased expression of NOS2 mRNA] (PMID 32007421)
- zingiberene inhibits the reaction [Isoproterenol results in increased expression of NOS2 mRNA] (PMID 33242989)
- 3-(2-ethylphenoxy)-1-(1,2,3,4-tetrahydronaphth-1-ylamino)-2-propanol oxalate inhibits the reaction [Isoproterenol affects the expression of NOS3 mRNA] (PMID 17996136)
- 3-(2-ethylphenoxy)-1-(1,2,3,4-tetrahydronaphth-1-ylamino)-2-propanol oxalate inhibits the reaction [Isoproterenol affects the expression of NOS3 protein] (PMID 17996136)
- 5-Methoxypsoralen inhibits the reaction [Isoproterenol results in decreased phosphorylation of NOS3 protein] (PMID 35815753)
- caryophyllene inhibits the reaction [Isoproterenol results in decreased expression of NOS3 protein] (PMID 34816538)
- [Isoproterenol co-treated with Caffeine] results in decreased expression of NOS3 mRNA (PMID 29447158)
- N-(1-methylethyl)-1,1,2-trimethylpropylamine inhibits the reaction [Isoproterenol results in decreased expression of NOS3 mRNA] (PMID 27890915)
- natakalim inhibits the reaction [Isoproterenol results in decreased expression of NOS3 mRNA] (PMID 27890915)
- thymoquinone inhibits the reaction [Isoproterenol results in increased expression of NOS3 protein] (PMID 35940283)
- zingiberene inhibits the reaction [Isoproterenol results in increased expression of NOS3 mRNA] (PMID 33242989)
- [Isoproterenol co-treated with POSTN protein] results in decreased expression of NOTCH1 mRNA (PMID 30303030)
- bellidifolin inhibits the reaction [Isoproterenol results in increased expression of NOX4 mRNA] (PMID 37528096)
- bellidifolin inhibits the reaction [Isoproterenol results in increased expression of NOX4 protein] (PMID 37528096)
- coomassie Brilliant Blue inhibits the reaction [Isoproterenol results in increased expression of NOX4 protein] (PMID 39855041)
- Atorvastatin inhibits the reaction [Isoproterenol results in increased expression of NPPA mRNA] (PMID 19136528)
- bellidifolin inhibits the reaction [Isoproterenol results in increased expression of NPPA protein] (PMID 37528096)
- Isoproterenol inhibits the reaction [Phenylephrine results in increased expression of NPPA mRNA] (PMID 18851973)
- manidipine inhibits the reaction [Isoproterenol results in increased expression of NPPA mRNA] (PMID 9559417)
- plantamajoside inhibits the reaction [Isoproterenol results in increased expression of NPPA mRNA] (PMID 31009642)
- Propranolol inhibits the reaction [Isoproterenol results in increased expression of NPPA mRNA] (PMID 10997724)
- pyrrolidine dithiocarbamic acid inhibits the reaction [Isoproterenol results in increased expression of NPPA mRNA] (PMID 28816235)
- pyrrolidine dithiocarbamic acid inhibits the reaction [Isoproterenol results in increased expression of NPPA protein] (PMID 28816235)
- RELA mRNA promotes the reaction [Isoproterenol results in increased expression of NPPA mRNA] (PMID 28816235)
- Sirolimus inhibits the reaction [Isoproterenol results in increased expression of NPPA mRNA] (PMID 25045214)
- Spironolactone inhibits the reaction [Isoproterenol results in increased expression of NPPA mRNA] (PMID 23288202)
- swietenine inhibits the reaction [Isoproterenol results in increased expression of NPPA mRNA] (PMID 32686902)
- thymoquinone inhibits the reaction [Isoproterenol results in decreased secretion of NPPA protein] (PMID 35940283)
- TNF protein inhibits the reaction [Sirolimus inhibits the reaction [Isoproterenol results in increased expression of NPPA mRNA]] (PMID 25045214)
- Valsartan inhibits the reaction [Isoproterenol results in increased expression of NPPA mRNA] (PMID 23288202)
- 2-((2-piperidin-1-ylethyl)thio)quinazolin-4(3H)-one inhibits the reaction [Isoproterenol results in increased expression of NPPB protein] (PMID 18806606)
- bellidifolin inhibits the reaction [Isoproterenol results in increased expression of NPPB protein] (PMID 37528096)
- Enalapril inhibits the reaction [Isoproterenol results in increased expression of NPPB protein] (PMID 18806606)
- Glyburide inhibits the reaction [natakalim inhibits the reaction [Isoproterenol results in increased expression of NPPB mRNA]] (PMID 27890915)
- Glyburide inhibits the reaction [natakalim inhibits the reaction [Isoproterenol results in increased expression of NPPB protein]] (PMID 27890915)
- N-(1-methylethyl)-1,1,2-trimethylpropylamine inhibits the reaction [Isoproterenol results in increased expression of NPPB mRNA] (PMID 27890915)
- N-(1-methylethyl)-1,1,2-trimethylpropylamine inhibits the reaction [Isoproterenol results in increased expression of NPPB protein] (PMID 27890915)
- natakalim inhibits the reaction [Isoproterenol results in increased expression of NPPB mRNA] (PMID 27890915)
- natakalim inhibits the reaction [Isoproterenol results in increased expression of NPPB protein] (PMID 27890915)
- plantamajoside inhibits the reaction [Isoproterenol results in increased expression of NPPB mRNA] (PMID 31009642)
- pyrrolidine dithiocarbamic acid inhibits the reaction [Isoproterenol results in increased expression of NPPB mRNA] (PMID 28816235)
- pyrrolidine dithiocarbamic acid inhibits the reaction [Isoproterenol results in increased expression of NPPB protein] (PMID 28816235)
- RELA mRNA promotes the reaction [Isoproterenol results in increased expression of NPPB mRNA] (PMID 28816235)
- Sirolimus inhibits the reaction [Isoproterenol results in increased expression of NPPB mRNA] (PMID 25045214)
- swietenine inhibits the reaction [Isoproterenol results in increased expression of NPPB mRNA] (PMID 32686902)
- thymoquinone inhibits the reaction [Isoproterenol results in decreased secretion of NPPB protein modified form] (PMID 35940283)
- TNF protein inhibits the reaction [Sirolimus inhibits the reaction [Isoproterenol results in increased expression of NPPB mRNA]] (PMID 25045214)
- [Isoproterenol co-treated with POSTN protein] results in decreased expression of NQO1 mRNA (PMID 30303030)
- [Isoproterenol co-treated with POSTN protein] results in decreased expression of NSMAF mRNA (PMID 30303030)
- Arbutin inhibits the reaction [Isoproterenol results in decreased activity of OGDH protein] (PMID 32757845)
- S-allylcysteine inhibits the reaction [Isoproterenol results in decreased expression of OGDH mRNA] (PMID 17182065)
- sinapinic acid inhibits the reaction [Isoproterenol results in decreased activity of OGDH protein] (PMID 32627257)
- Thymol inhibits the reaction [Isoproterenol results in decreased activity of OGDH protein] (PMID 26721194)
- erdosteine affects the reaction [Isoproterenol results in increased expression of PARP1 protein] (PMID 33210414)
- [Isoproterenol co-treated with POSTN protein] results in decreased expression of PEBP1 mRNA (PMID 30303030)
- [Isoproterenol co-treated with POSTN protein] results in decreased expression of PECR mRNA (PMID 30303030)
- Metoprolol inhibits the reaction [Isoproterenol results in increased expression of PENK mRNA] (PMID 1363325)
- Propranolol inhibits the reaction [Isoproterenol results in increased expression of PENK mRNA] (PMID 1363325)
- Serotonin inhibits the reaction [Isoproterenol results in increased expression of PENK mRNA] (PMID 1363325)
- Cycloheximide promotes the reaction [Isoproterenol results in increased expression of PLAT mRNA] (PMID 2477232)
- astragaloside A inhibits the reaction [Isoproterenol results in decreased phosphorylation of PLN protein] (PMID 17509559)
- candesartan inhibits the reaction [Isoproterenol results in decreased phosphorylation of PLN protein] (PMID 16723803)
- Isoproterenol results in decreased expression of and results in decreased phosphorylation of PLN protein (PMID 10997724)
- Propranolol inhibits the reaction [Isoproterenol results in decreased expression of and results in decreased phosphorylation of PLN protein] (PMID 10997724)
- oleuropein inhibits the reaction [Isoproterenol results in increased activity of PNLIP protein] (PMID 26056852)
- [Isoproterenol co-treated with POSTN protein] results in decreased expression of PRKACA mRNA (PMID 30303030)
- [Isoproterenol co-treated with POSTN protein] results in decreased expression of PSMA7 mRNA (PMID 30303030)
- [Isoproterenol co-treated with POSTN protein] results in decreased expression of PSMB1 mRNA (PMID 30303030)
- [Isoproterenol co-treated with POSTN protein] results in decreased expression of PSMB5 mRNA (PMID 30303030)
- [Isoproterenol co-treated with POSTN protein] results in decreased expression of PSMB8 mRNA (PMID 30303030)
- [Isoproterenol co-treated with POSTN protein] results in decreased expression of PSMC5 mRNA (PMID 30303030)
- [Isoproterenol co-treated with POSTN protein] results in decreased expression of PSMC6 mRNA (PMID 30303030)
- [Isoproterenol co-treated with POSTN protein] results in decreased expression of PSMD11 mRNA (PMID 30303030)
- [Isoproterenol co-treated with POSTN protein] results in decreased expression of PSMD13 mRNA (PMID 30303030)
- [Isoproterenol co-treated with POSTN protein] results in decreased expression of PSMD1 mRNA (PMID 30303030)
- [Isoproterenol co-treated with POSTN protein] results in decreased expression of PSMD2 mRNA (PMID 30303030)
- [Isoproterenol co-treated with POSTN protein] results in decreased expression of PSMD5 mRNA (PMID 30303030)
- [Isoproterenol co-treated with POSTN protein] results in decreased expression of SLC25A20 mRNA (PMID 30303030)
- [Isoproterenol co-treated with POSTN protein] results in decreased expression of SOD2 mRNA (PMID 30303030)
- [Isoproterenol co-treated with POSTN protein] results in decreased expression of STAT1 mRNA (PMID 30303030)
- [Isoproterenol co-treated with POSTN protein] results in decreased expression of STAT3 mRNA (PMID 30303030)
- [Isoproterenol co-treated with POSTN protein] results in decreased expression of TBK1 mRNA (PMID 30303030)
- [Isoproterenol co-treated with POSTN protein] results in decreased expression of TXNRD2 mRNA (PMID 30303030)
- [Isoproterenol co-treated with POSTN protein] results in decreased expression of UBA1 mRNA (PMID 30303030)
- [Isoproterenol co-treated with POSTN protein] results in decreased expression of USP2 mRNA (PMID 30303030)
- [Isoproterenol co-treated with POSTN protein] results in decreased expression of XDH mRNA (PMID 30303030)
- [Isoproterenol co-treated with POSTN protein] results in decreased expression of YWHAG mRNA (PMID 30303030)
- [Isoproterenol co-treated with POSTN protein] results in decreased expression of ZFAND5 mRNA (PMID 30303030)
- [Isoproterenol co-treated with POSTN protein] results in increased expression of TNF mRNA (PMID 30303030)
- Sirolimus inhibits the reaction [Isoproterenol results in decreased expression of PPARA mRNA] (PMID 25045214)
- Sirolimus inhibits the reaction [Isoproterenol results in decreased expression of PPARA protein] (PMID 25045214)
- TNF protein inhibits the reaction [Sirolimus inhibits the reaction [Isoproterenol results in decreased expression of PPARA mRNA]] (PMID 25045214)
- TNF protein inhibits the reaction [Sirolimus inhibits the reaction [Isoproterenol results in decreased expression of PPARA protein]] (PMID 25045214)
- 2-chloro-5-nitrobenzanilide promotes the reaction [[Streptozocin co-treated with Isoproterenol] affects the expression of PPARG protein] (PMID 24954035)
- Enalapril inhibits the reaction [Isoproterenol results in decreased expression of PPARG protein] (PMID 30623541)
- Hesperidin inhibits the reaction [2-chloro-5-nitrobenzanilide promotes the reaction [[Streptozocin co-treated with Isoproterenol] affects the expression of PPARG protein]] (PMID 24954035)
- Hesperidin inhibits the reaction [Isoproterenol results in decreased expression of PPARG protein] (PMID 30623541)
- Hesperidin inhibits the reaction [[Streptozocin co-treated with Isoproterenol] affects the expression of PPARG protein] (PMID 24954035)
- [Streptozocin co-treated with Isoproterenol] affects the expression of PPARG protein (PMID 24954035)
- Sirolimus inhibits the reaction [Isoproterenol results in decreased expression of PPARGC1A mRNA] (PMID 25045214)
- Sirolimus inhibits the reaction [Isoproterenol results in decreased expression of PPARGC1A protein] (PMID 25045214)
- TNF protein inhibits the reaction [Sirolimus inhibits the reaction [Isoproterenol results in decreased expression of PPARGC1A mRNA]] (PMID 25045214)
- TNF protein inhibits the reaction [Sirolimus inhibits the reaction [Isoproterenol results in decreased expression of PPARGC1A protein]] (PMID 25045214)
- geraniol inhibits the reaction [Isoproterenol results in decreased expression of PRDX1 mRNA] (PMID 35608392)
- geraniol inhibits the reaction [Isoproterenol results in decreased expression of PRDX1 protein] (PMID 35608392)
- [Berberine co-treated with Isoproterenol] results in increased phosphorylation of PRKAA1 protein (PMID 38981847)
- N-(2-(4-bromocinnamylamino)ethyl)-5-isoquinolinesulfonamide inhibits the reaction [Isoproterenol results in increased phosphorylation of PRKAA1 protein] (PMID 19167487)
- Orlistat inhibits the reaction [Isoproterenol results in increased phosphorylation of PRKAA1 protein] (PMID 19167487)
- [Berberine co-treated with Isoproterenol] results in increased phosphorylation of PRKAA2 protein (PMID 38981847)
- xanthone inhibits the reaction [Isoproterenol results in decreased expression of PRKAA2 mRNA] (PMID 36414029)
- natakalim inhibits the reaction [Isoproterenol results in decreased expression of PRKAR2B protein] (PMID 27890915)
- 2-((2-piperidin-1-ylethyl)thio)quinazolin-4(3H)-one inhibits the reaction [Isoproterenol results in increased phosphorylation of PRKCD protein] (PMID 16716347)
- 1-(methanesulfonamido-1-naphthyloxy)-2-(N-(4-methane sulfonamidophenethyl)-N-acetamido)ethane inhibits the reaction [Isoproterenol results in increased expression of PRKCE mRNA] (PMID 20723002)
- 1-(methanesulfonamido-1-naphthyloxy)-2-(N-(4-methane sulfonamidophenethyl)-N-acetamido)ethane inhibits the reaction [Isoproterenol results in increased expression of PRKCE protein] (PMID 20723002)
- 2-((2-piperidin-1-ylethyl)thio)quinazolin-4(3H)-one inhibits the reaction [Isoproterenol results in increased phosphorylation of PRKCE protein] (PMID 16716347)
- CPU0213 inhibits the reaction [Isoproterenol results in increased expression of PRKCE mRNA] (PMID 20307649)
- CPU0213 inhibits the reaction [Isoproterenol results in increased expression of PRKCE protein] (PMID 20307649)
- CPU0213 inhibits the reaction [Isoproterenol results in increased expression of PRKCE protein modified form] (PMID 20307649)
- dofetilide inhibits the reaction [Isoproterenol results in increased expression of PRKCE mRNA] (PMID 20723002)
- dofetilide inhibits the reaction [Isoproterenol results in increased expression of PRKCE protein] (PMID 20723002)
- Apigenin inhibits the reaction [Isoproterenol results in increased expression of PTGS2 protein] (PMID 30152906)
- BAY 58-2667 inhibits the reaction [Isoproterenol results in increased expression of PTGS2 mRNA] (PMID 19667237)
- Doxorubicin inhibits the reaction [Isoproterenol results in increased expression of PTGS2 protein] (PMID 22908232)
- mangostin inhibits the reaction [Isoproterenol results in increased expression of PTGS2 protein] (PMID 18424012)
- 2-(4-morpholinyl)-8-phenyl-4H-1-benzopyran-4-one inhibits the reaction [Isoproterenol results in increased expression of PTPN5 protein] (PMID 17623046)
- Anisomycin inhibits the reaction [Isoproterenol results in increased expression of PTPN5 protein] (PMID 17623046)
- Atenolol inhibits the reaction [Isoproterenol results in increased expression of PTPN5 protein] (PMID 17623046)
- Cycloheximide inhibits the reaction [Isoproterenol results in increased expression of PTPN5 protein] (PMID 17623046)
- Propranolol inhibits the reaction [Isoproterenol results in increased expression of PTPN5 protein] (PMID 17623046)
- Sirolimus inhibits the reaction [Isoproterenol results in increased expression of PTPN5 protein] (PMID 17623046)
- SL 327 inhibits the reaction [Isoproterenol results in increased expression of PTPN5 protein] (PMID 17623046)
- [Phenylephrine co-treated with Isoproterenol] results in increased expression of RAMP2 mRNA (PMID 17250927)
- Isoproterenol results in increased expression of and results in increased phosphorylation of RASA1 protein (PMID 1382416)
- anethole inhibits the reaction [Isoproterenol results in increased expression of RELA protein] (PMID 35430261)
- Enalapril inhibits the reaction [Isoproterenol results in increased expression of RELA protein] (PMID 30623541)
- Hesperidin inhibits the reaction [Isoproterenol results in increased expression of RELA protein] (PMID 30623541)
- Isoproterenol affects the reaction [Lipopolysaccharides affects the localization of RELA protein] (PMID 15710352)
- protocatechuic acid inhibits the reaction [Isoproterenol results in increased expression of RELA protein] (PMID 36593721)
- punicalagin inhibits the reaction [Isoproterenol results in increased expression of RELA protein] (PMID 37806379)
- Sirolimus inhibits the reaction [Isoproterenol affects the localization of RELA protein] (PMID 25045214)
- zingiberene inhibits the reaction [Isoproterenol results in increased expression of RELA protein] (PMID 33242989)
- [aliskiren co-treated with Carvedilol] inhibits the reaction [Isoproterenol results in increased activity of REN protein] (PMID 26982530)
- aliskiren inhibits the reaction [Isoproterenol results in increased activity of REN protein] (PMID 26982530)
- Carvedilol inhibits the reaction [Isoproterenol results in increased activity of REN protein] (PMID 26982530)
- Losartan promotes the reaction [Isoproterenol results in increased expression of REN protein] (PMID 11709406)
- Quinapril promotes the reaction [Isoproterenol results in increased expression of REN protein] (PMID 11709406)
- Ramipril inhibits the reaction [Isoproterenol results in increased expression of REN protein] (PMID 9539862)
- thymoquinone inhibits the reaction [Isoproterenol results in increased expression of RIPK1 protein] (PMID 35940283)
- thymoquinone inhibits the reaction [Isoproterenol results in increased expression of RIPK3 protein] (PMID 35940283)
- candesartan inhibits the reaction [Isoproterenol results in increased phosphorylation of RYR2 protein] (PMID 16723803)
- coomassie Brilliant Blue inhibits the reaction [Isoproterenol results in increased phosphorylation of RYR2 protein] (PMID 39855041)
- Acetylcysteine inhibits the reaction [Isoproterenol results in increased expression of S100A9 protein] (PMID 32924446)
- pifithrin inhibits the reaction [Isoproterenol results in increased expression of S100A9 protein] (PMID 32924446)
- S100A9 protein affects the reaction [Isoproterenol results in increased expression of and results in increased phosphorylation of TP53 protein] (PMID 32924446)
- coomassie Brilliant Blue inhibits the reaction [Isoproterenol results in increased expression of SCN5A protein] (PMID 39855041)
- xanthone inhibits the reaction [Isoproterenol results in decreased expression of SIRT6 mRNA] (PMID 36414029)
- benidipine inhibits the reaction [Isoproterenol results in decreased activity of SOD1 protein] (PMID 25269373)
- Carvedilol inhibits the reaction [Isoproterenol results in decreased expression of and results in decreased activity of SOD1 protein] (PMID 25496245)
- imetit inhibits the reaction [Isoproterenol results in decreased expression of and results in decreased activity of SOD1 protein] (PMID 25496245)
- Isoproterenol results in decreased expression of and results in decreased activity of SOD1 protein (PMID 25496245)
- nuciferine inhibits the reaction [Isoproterenol results in decreased expression of SOD1 protein] (PMID 33998037)
- Vorinostat analog inhibits the reaction [Isoproterenol results in decreased expression of SOD2 protein] (PMID 38735590)
- [Berberine co-treated with Isoproterenol] results in increased expression of SQSTM1 protein (PMID 38981847)
- Betaine promotes the reaction [Isoproterenol results in increased phosphorylation of STAT3 protein] (PMID 25080425)
- Cyclosporine inhibits the reaction [Isoproterenol results in increased phosphorylation of and results in increased expression of STAT3 protein] (PMID 19299911)
- Isoproterenol results in increased phosphorylation of and results in increased expression of STAT3 protein (PMID 19299911)
- Verapamil inhibits the reaction [Isoproterenol results in increased phosphorylation of and results in increased expression of STAT3 protein] (PMID 19299911)
- [Berberine co-treated with Isoproterenol] results in increased expression of STK11 protein (PMID 38981847)
- TAC1 protein affects the susceptibility to Isoproterenol (PMID 11270094)
- 4-(2-methylthiophenyl)-N-(1,2,3,4-tetrahydronaphthalen-1-yl)-1-piperazinehexanamide inhibits the reaction [Dietary Fats promotes the reaction [Isoproterenol results in increased expression of TGFB1 mRNA]] (PMID 32329363)
- 4-(2-methylthiophenyl)-N-(1,2,3,4-tetrahydronaphthalen-1-yl)-1-piperazinehexanamide inhibits the reaction [Isoproterenol promotes the reaction [Dietary Fats results in increased expression of TGFB1 mRNA]] (PMID 32329363)
- Atorvastatin inhibits the reaction [Dietary Fats promotes the reaction [Isoproterenol results in increased expression of TGFB1 mRNA]] (PMID 32329363)
- Atorvastatin inhibits the reaction [Isoproterenol promotes the reaction [Dietary Fats results in increased expression of TGFB1 mRNA]] (PMID 32329363)
- BAY 58-2667 inhibits the reaction [Isoproterenol results in increased expression of TGFB1 mRNA] (PMID 19667237)
- coomassie Brilliant Blue inhibits the reaction [Isoproterenol results in increased expression of TGFB1 protein] (PMID 39855041)
- Dietary Fats promotes the reaction [Isoproterenol results in increased expression of TGFB1 mRNA] (PMID 32329363)
- Glyburide promotes the reaction [Isoproterenol results in increased expression of TGFB1 protein] (PMID 35305975)
- Isoproterenol promotes the reaction [Dietary Fats results in increased expression of TGFB1 mRNA] (PMID 32329363)
- protocatechuic acid inhibits the reaction [Isoproterenol results in increased expression of TGFB1 protein] (PMID 36593721)
- pyrvinium inhibits the reaction [Glyburide promotes the reaction [Isoproterenol results in increased expression of TGFB1 protein]] (PMID 35305975)
- pyrvinium inhibits the reaction [Isoproterenol results in increased expression of TGFB1 protein] (PMID 35305975)
- Quercetin inhibits the reaction [Isoproterenol results in increased expression of TGFB1 mRNA] (PMID 24117263)
- Quercetin inhibits the reaction [Isoproterenol results in increased expression of TGFB1 protein] (PMID 24117263)
- Rutin inhibits the reaction [Isoproterenol results in increased expression of TGFB1 mRNA] (PMID 24117263)
- Rutin inhibits the reaction [Isoproterenol results in increased expression of TGFB1 protein] (PMID 24117263)
